MTLN (Homo sapiens): relations recorded in Comparative Toxicogenomics Database

MTLN is affected by N,N-diethyl-m-toluamide [PMID 28991164]; bisphenol A [PMID 31601247]; doxorubicin [PMID 29803840]; fipronil [PMID 28991164]; fulvestrant [PMID 31601247]; sodium arsenite [PMID 34032870]; tris(2-butoxyethyl) phosphate [PMID 29024780]; valproic acid [PMID 23179753].